Calmegin (gene CLGN, UniProt O14967, HMDBP07611, locus 4q28.3-q31.1)

Organism: Homo sapiens
Location: Endoplasmic reticulum membrane; Single-pass type I membrane protein
General function: Involved in calcium ion binding
Specific function: Probably plays an important role in spermatogenesis. Binds calcium ions
Domains: Calreticulin (PF00262)

Associated metabolites
Calcium

Gene Ontology
Component: intracellular membrane-bounded organelle; endoplasmic reticulum; membrane-bounded organelle; organelle
Function: cation binding; unfolded protein binding; calcium ion binding; protein binding; binding; metal ion binding; ion binding
Process: protein metabolic process; cellular protein metabolic process; protein folding; macromolecule metabolic process; metabolic process

References
PMID 14702039, PMID 15489334, PMID 17081983, PMID 9434179, PMID 17507649